Increase, Oxidative Stress leads to Ferroptosis related pathways activation
Key event relationship 3294, AOP-Wiki
Upstream event: Increase, Oxidative Stress
Downstream event: Ferroptosis related pathways activation

Part of:
- Adverse outcome pathway of PFAS-induced vascular disrupting effects  via activating oxidative stress related pathways (AOP 538)